carotenoid biosynthetic gene cluster from Dietzia sp. CQ4 (MIBiG BGC0000644)

Organism: Dietzia sp. CQ4 (NCBI taxon 370437)
Biosynthetic class: terpene
Locus: DQ369754.1
Annotation: completeness unknown, quality questionable.

Compounds
carotenoid: C46H90O6, 738.6737 Da; SMILES C[C@H](CCCCC(C)CCC[C@@H](C)CCCC(C)CCC=C(C)C)CCC[C@H](C)CCC[C@H](C)CCCC(C)(C)O[C@@H]1[C@@H]([C@H]([C@@H]([C@H](O1)CO)O)O)O; database ids pubchem:446841

Genes, in cluster order
crtE (ABD24398.1; 382 aa, + strand): geranylgeranyl pyrophosphate synthase. predicted role: biosynthetic, additional
crtB (ABD24399.1; 293 aa, + strand): phytoene synthase. predicted role: biosynthetic; domains phytoene_synt
crtI (ABD24400.1; 563 aa, + strand): phytoene desaturase. predicted role: biosynthetic, additional; domains DAO
lbtA (ABD24401.1; 124 aa, + strand): lycopene beta-elongase A
lbtBC (ABD24402.1; 432 aa, + strand): lycopene beta-elongase BC. predicted role: biosynthetic, additional; domains ubiA
crtX (ABD24403.1; 243 aa, - strand): glucosyl transferase. predicted role: biosynthetic, additional; domains Glycos_transf_2

References: PMID 17008032